Pathway: LPS lipid A biosynthesis
Organism: Francisella tularensis subsp. tularensis (strain FSC 198)

Class: Bacterial outer membrane biogenesis

Member: Bifunctional protein GlmU, gene glmU (FTF0387), UniProt Q14J62, EC 2.7.7.23, 2.3.1.157
  alpha-D-glucosamine 1-phosphate + acetyl-CoA = N-acetyl-alpha-D-glucosamine 1-phosphate + CoA + H(+) [RHEA:13725]
  N-acetyl-alpha-D-glucosamine 1-phosphate + UTP + H(+) = UDP-N-acetyl-alpha-D-glucosamine + diphosphate [RHEA:13509]
  Cofactors: Mg(2+)
  Location: Cytoplasm
  Function: Catalyzes the last two sequential reactions in the de novo biosynthetic pathway for UDP-N-acetylglucosamine (UDP-GlcNAc). The C-terminal domain catalyzes the transfer of acetyl group from acetyl coenzyme A to glucosamine-1-phosphate (GlcN-1-P) to produce N-acetylglucosamine-1-phosphate (GlcNAc-1-P), which is converted into UDP-GlcNAc by the transfer of uridine 5-monophosphate (from uridine 5-triphosphate), a reaction catalyzed by the N-terminal domain.
  Evidence for the pathway: by sequence model
Member: Lipid-A-disaccharide synthase, gene lpxB (FTF1568c), UniProt Q14G55, EC 2.4.1.182
  a lipid X + a UDP-2-N,3-O-bis[(3R)-3-hydroxyacyl]-alpha-D-glucosamine = a lipid A disaccharide + UDP + H(+) [RHEA:67828]
  Evidence for the pathway: by sequence model
Member: UDP-3-O-acylglucosamine N-acyltransferase 1, gene lpxD1 (FTF0286c), UniProt Q14JF8, EC 2.3.1.191
  a UDP-3-O-[(3R)-3-hydroxyacyl]-alpha-D-glucosamine + a (3R)-hydroxyacyl-[ACP] = a UDP-2-N,3-O-bis[(3R)-3-hydroxyacyl]-alpha-D-glucosamine + holo-[ACP] + H(+) [RHEA:53836]
  Function: Catalyzes the N-acylation of UDP-3-O-acylglucosamine using 3-hydroxyacyl-ACP as the acyl donor. Is involved in the biosynthesis of lipid A, a phosphorylated glycolipid that anchors the lipopolysaccharide to the outer membrane of the cell.
  Evidence for the pathway: by sequence model
Member: UDP-3-O-acylglucosamine N-acyltransferase 2, gene lpxD2 (FTF1571c), UniProt Q14G52, EC 2.3.1.191
  a UDP-3-O-[(3R)-3-hydroxyacyl]-alpha-D-glucosamine + a (3R)-hydroxyacyl-[ACP] = a UDP-2-N,3-O-bis[(3R)-3-hydroxyacyl]-alpha-D-glucosamine + holo-[ACP] + H(+) [RHEA:53836]
  Evidence for the pathway: by sequence model
